A mathematical model (Saccharomyces cerevisiae)

Compartments: intra (size 0.00025) GO:0005737, GO:0044424; extra (size 0.5) GO:0005576

Species
- glycerol_i [intra]: initial 0.0554309; CHEBI:17754; GO:0005622
- cin [intra]: initial 0.733003; CHEBI:25728; GO:0005622
- glucose_i [intra]: initial 1.10168; CHEBI:17234; GO:0005622
- G6P [intra]: initial 0.142316; CHEBI:17665; GO:0005622
- trehalose_i [intra]: symbol trehalose; initial 0.000762873; CHEBI:27082; GO:0005622
- F16DP [intra]: initial 0.021466; CHEBI:16905; GO:0005622
- F26DP [intra]: initial 1.78949e-05; PubChem 105021; GO:0005622
- trioseP [intra]: initial 0.0130693; PubChem 4643300; PubChem 729; GO:0005622
- Gpd1 [intra]: initial 0.0574675; UniProt Q00055 GPD1; GO:0005622
- pyruvate [intra]: initial 0.00299992; CHEBI:15361; GO:0005622
- acetate_i [intra]: initial 7.77094e-14; CHEBI:30089; GO:0005622
- ethanol_i [intra]: initial 13.5385; CHEBI:16236; GO:0005622
- Hog1 [intra]: initial 0.411959; UniProt P32485 HOG1
- Hog1PP [intra]: initial 0.0227483; UniProt P32485 HOG1
- Pfk2627a [intra]: initial 0.00796656; SGD S000001369; SGD S000005496
- Pfk2627i [intra]: initial 0.152144; SGD S000001369; SGD S000005496
- AOG [intra]: initial 0.00170757; GO:0045941
- gpd1mRNA [intra]: initial 0.00392913; SGD S000002180
- stl1mRNA [intra]: initial 0.018; SGD S000002944
- Stl1 [intra]: initial 0.000164673; UniProt P39932 STL1
- AOGi [intra]: initial 0.0274884; GO:0045941
- Fps1r [intra]: initial 2.50714; UniProt P23900 FPS1
- biomass [intra]: initial 26.131
- cellvol [intra]: initial 0.00024
- glycerol_e [extra]: initial 0.0031509; CHEBI:17754; GO:0005576
- glucose_e [extra]: initial 0.115596; CHEBI:17234; GO:0005576
- acetate_e [extra]: initial 0.00328203; CHEBI:30089; GO:0005576
- ethanol_e [extra]: initial 0.0288344; CHEBI:16236; GO:0005576
- trehalose_e [extra]: initial 0.000156359; CHEBI:27082; GO:0005576

Reactions
1. v1: glucose_e [extra] => glucose_i [intra]
   rate = Henri_Michaelis_Menten__irreversible__1(glucose_e, kv1_1, kv1_2)
   GO:0046323
2. v10: trehalose_i [intra] <=> trehalose_e [extra]
   rate = function_4_v10_1(CellSurface, kv10_1, kv10_2, trehalose, trehalose_e)
   GO:0015771
3. v10Batch: (nothing) => trehalose_e [extra]
   rate = extra * function_4_v10Batch_1(cellnum, initcellnum, v10speed)
   GO:0051049
4. v11: acetate_i [intra] <=> acetate_e [extra]
   rate = function_4_v11_1(CellSurface, acetate_e, acetate_i, kv11_1, kv11_2)
   GO:0006846
5. v11Batch: (nothing) => acetate_e [extra]
   rate = extra * function_4_v11Batch_1(cellnum, initcellnum, v11speed)
   GO:0051049
6. v12: ethanol_i [intra] <=> ethanol_e [extra]
   rate = function_4_v12_1(CellSurface, ethanol_e, ethanol_i, kv12_1, kv12_2)
   GO:0005215
7. v12Batch: (nothing) => ethanol_e [extra]
   rate = extra * function_4_v12Batch_1(cellnum, initcellnum, v12speed)
   GO:0051049
8. v13a: glycerol_i [intra] <=> glycerol_e [extra]
   modifier: Fps1r [intra]
   rate = function_4_v13a_1(CellSurface, Fps1r, glycerol_e, glycerol_i, kDiff, kv13a_1)
   with kDiff = 1
   GO:0015793
9. v13aBatch: (nothing) => glycerol_e [extra]
   rate = extra * function_4_v13aBatch_1(cellnum, initcellnum, v13aspeed)
   GO:0051049
10. v13b: glycerol_e [extra] => glycerol_i [intra]
   modifier: Stl1 [intra] (raises the rate)
   rate = function_4_v13b_1(Stl1, glycerol_e, kv13b_1, kv13b_2)
   GO:0015793
11. v13bBatch: glycerol_e [extra] => (nothing)
   rate = extra * function_4_v13bBatch_1(cellnum, initcellnum, v13bspeed)
   GO:0051049
12. v14: G6P [intra] => biomass [intra]
   modifier: cellvol [intra]
   rate = intra * function_4_v14_1(G6P, OsmoE, cellvol, kv14_1, kv14_2, kv14_3, kv14_4, kv14_5)
   GO:0016049
13. v15f: G6P [intra] => F26DP [intra]
   modifier: Pfk2627a [intra] (raises the rate)
   rate = intra * function_4_v15f_1(G6P, Pfk2627a, kv15f_1, kv15f_2)
   GO:0003873
14. v15r: F26DP [intra] => G6P [intra]
   rate = intra * Henri_Michaelis_Menten__irreversible__2(F26DP, kv15r_1, kv15r_2)
   GO:0004331
15. v16f: Hog1 [intra] => Hog1PP [intra]
   rate = intra * function_4_v16f_1(Hog1, OsmoE, Vm, kv16f_1, kv16f_2, kv16f_3)
   GO:0016310
16. v16r: Hog1PP [intra] => Hog1 [intra]
   rate = intra * kv16r_1VARIABLE * Hog1PP
   GO:0016311
17. v17f: (nothing) => gpd1mRNA [intra]
   modifiers: Hog1PP [intra] (raises the rate), AOG [intra] (raises the rate)
   rate = intra * function_4_v17f_1(AOG, Hog1PP, kv17f_1, kv17f_2, kv17f_3, kv17f_4, kv17f_6, kx1, kx2)
   GO:0006350
18. v17r: gpd1mRNA [intra] => (nothing)
   rate = intra * kv17r_1 * gpd1mRNA
   GO:0006402
19. v18f: (nothing) => Gpd1 [intra]
   modifier: gpd1mRNA [intra] (raises the rate)
   rate = intra * function_4_v18f_1(gpd1mRNA, kv18f_1)
   GO:0006412
20. v18r: Gpd1 [intra] => (nothing)
   rate = intra * kv18r_1 * Gpd1
   GO:0030163
21. v19f: Pfk2627i [intra] => Pfk2627a [intra]
   modifier: Hog1PP [intra] (raises the rate)
   rate = intra * function_4_v19f_1(Hog1PP, Pfk2627i, kv19f_1)
   GO:0043085
22. v19r: Pfk2627a [intra] => Pfk2627i [intra]
   rate = intra * kv19r_1 * Pfk2627a
   GO:0043086
23. v1Batch: glucose_e [extra] => (nothing)
   rate = extra * function_4_v1Batch_1(cellnum, initcellnum, v1speed)
   GO:0051049
24. v2: glucose_i [intra] => G6P [intra]
   rate = intra * Henri_Michaelis_Menten__irreversible__3(glucose_i, kv2_1, kv2_2)
   GO:0004340
25. v20f: (nothing) => stl1mRNA [intra]
   modifier: Hog1PP [intra] (raises the rate)
   rate = intra * function_4_v20f_1(Hog1PP, kv20f_1, kv20f_2, kv20f_3, kv20f_x)
   GO:0006350
26. v20r: stl1mRNA [intra] => (nothing)
   rate = intra * kv20r_1 * stl1mRNA
   GO:0006402
27. v21f: (nothing) => Stl1 [intra]
   modifier: stl1mRNA [intra] (raises the rate)
   rate = intra * function_4_v21f_1(kv21f_1, stl1mRNA)
   GO:0006412
28. v21r: Stl1 [intra] => (nothing)
   rate = intra * kv21r_1 * Stl1
   GO:0030163
29. v22: (nothing) => Fps1r [intra]
   modifier: Hog1PP [intra]
   rate = intra * Function_for_v22()
   GO:0051049
30. v23f: AOGi [intra] => AOG [intra]
   rate = intra * function_4_v23f_1(AOGi, Vm, kv23f_1, kv23f_2, kv23f_3)
   GO:0043085
31. v23r: AOG [intra] => AOGi [intra]
   rate = intra * kv23r_1 * AOG
   GO:0043086
32. v3: 2 G6P [intra] <=> trehalose_i [intra]
   rate = intra * function_4_v3_1(G6P, kv3_1, kv3_2, kv3_3, kv3_4, trehalose)
   GO:0005992
33. v4: G6P [intra] => F16DP [intra]
   modifier: F26DP [intra] (raises the rate)
   rate = intra * function_4_v4_1(F26DP, G6P, kv4_1, kv4_2, kv4_3, kv4_4, kv4_5)
   GO:0004347, GO:0003872
34. v5: F16DP [intra] <=> 2 trioseP [intra]
   rate = intra * function_4_v5_1(F16DP, kv5_1, kv5_2, kv5_3, kv5_4, trioseP)
   GO:0004332
35. v6: trioseP [intra] => glycerol_i [intra]
   modifier: Gpd1 [intra] (raises the rate)
   rate = intra * function_4_v6_1_1(Gpd1, kv6_1, kv6_2, kv6_3, trioseP)
   GO:0004367, GO:0043136
36. v6b: trioseP [intra] => glycerol_i [intra]
   rate = intra * function_4_v6b_1_1(kv6b_4, kv6b_5, kv6b_x, trioseP)
   GO:0006114
37. v7: trioseP [intra] => pyruvate [intra]
   rate = intra * Henri_Michaelis_Menten__irreversible__4(kv7_1, kv7_2, trioseP)
   GO:0042866
38. v8: pyruvate [intra] => acetate_i [intra]
   rate = intra * Henri_Michaelis_Menten__irreversible__5(kv8_1, kv8_2, pyruvate)
   GO:0019413
39. v9: pyruvate [intra] => ethanol_i [intra]
   rate = intra * Henri_Michaelis_Menten__irreversible__6(kv9_1, kv9_2, pyruvate)
   GO:0006115
40. vVacetate_i: acetate_i [intra] => (nothing)
   modifier: cellvol [intra]
   rate = intra * function_4_vVacetate_i_1(acetate_i, cellvol, volchangespeed)
   GO:0008361
41. vVcin: cin [intra] => (nothing)
   modifier: cellvol [intra]
   rate = intra * function_4_vVcin_1(cellvol, cin, volchangespeed)
   GO:0008361
42. vVethanol_i: ethanol_i [intra] => (nothing)
   modifier: cellvol [intra]
   rate = intra * function_4_vVethanol_i_1(cellvol, ethanol_i, volchangespeed)
   GO:0008361
43. vVF16DP: F16DP [intra] => (nothing)
   modifier: cellvol [intra]
   rate = intra * function_4_vVF16DP_1(F16DP, cellvol, volchangespeed)
   GO:0008361
44. vVG6P: G6P [intra] => (nothing)
   modifier: cellvol [intra]
   rate = intra * function_4_vVG6P_1(G6P, cellvol, volchangespeed)
   GO:0008361
45. vVgluci: glucose_i [intra] => (nothing)
   modifier: cellvol [intra]
   rate = intra * function_4_vVgluci_1(cellvol, glucose_i, volchangespeed)
   GO:0008361
46. vVGpd1: Gpd1 [intra] => (nothing)
   modifier: cellvol [intra]
   rate = intra * function_4_vVGpd1_1(Gpd1, cellvol, volchangespeed)
   GO:0008361
47. vVgpd1mRNA: gpd1mRNA [intra] => (nothing)
   modifier: cellvol [intra]
   rate = intra * function_4_vVgpd1mRNA_1(cellvol, gpd1mRNA, volchangespeed)
   GO:0008361
48. vVHog1: Hog1 [intra] => (nothing)
   modifier: cellvol [intra]
   rate = intra * function_4_vVHog1_1(Hog1, cellvol, volchangespeed)
   GO:0008361
49. vVos: (nothing) => cellvol [intra]
   modifiers: glycerol_e [extra], glycerol_i [intra], cin [intra]
   rate = intra * function_4_vVos_1(CellSurface, OsmoE, Turgor, cin, glycerol_e, glycerol_i, vV_1, vV_2, vV_R, vV_T)
   GO:0008361
50. vVPfk2627a: Pfk2627a [intra] => (nothing)
   modifier: cellvol [intra]
   rate = intra * function_4_vVPfk2627a_1(Pfk2627a, cellvol, volchangespeed)
   GO:0008361
51. vVPfk2627i: Pfk2627i [intra] => (nothing)
   modifier: cellvol [intra]
   rate = intra * function_4_vVPfk2627i_1(Pfk2627i, cellvol, volchangespeed)
   GO:0008361
52. vVpyruvate: pyruvate [intra] => (nothing)
   modifier: cellvol [intra]
   rate = intra * function_4_vVpyruvate_1(cellvol, pyruvate, volchangespeed)
   GO:0008361
53. vVStl1: Stl1 [intra] => (nothing)
   modifier: cellvol [intra]
   rate = intra * function_4_vVStl1_1(Stl1, cellvol, volchangespeed)
   GO:0008361
54. vVstl1mRNA: stl1mRNA [intra] => (nothing)
   modifier: cellvol [intra]
   rate = intra * function_4_vVstl1mRNA_1(cellvol, stl1mRNA, volchangespeed)
   GO:0008361
55. vVtrehalose: trehalose_i [intra] => (nothing)
   modifier: cellvol [intra]
   rate = intra * function_4_vVtrehalose_1(cellvol, trehalose, volchangespeed)
   GO:0008361
56. vVtrioseP: trioseP [intra] => (nothing)
   modifier: cellvol [intra]
   rate = intra * function_4_vVtrioseP_1(cellvol, trioseP, volchangespeed)
   GO:0008361
57. vVglyci: glycerol_i [intra] => (nothing)
   modifier: cellvol [intra]
   rate = intra * function_4_vVStl1_1_1(cellvol, glycerol_i, volchangespeed)
   GO:0008361
58. vVHog1PP: Hog1PP [intra] => (nothing)
   modifier: cellvol [intra]
   rate = intra * function_4_vVtrioseP_1_1(Hog1PP, cellvol, volchangespeed)
   GO:0008361

Rules and equations
- acetate_measured = acetate_i * cellvol / cellvol_init
- ethanol_measured = ethanol_i * cellvol / cellvol_init
- OD = 2.94557e-09 * time^2 + 6.49182e-05 * time + 0.595608
- cellnum = (-6548240) * OD^2 + 30565100 * OD - 4727510
- v1speed = kv1_1 * glucose_e / (kv1_2 + glucose_e)
- v13bspeed = glycerol_e * kv13b_1 * Stl1 / (kv13b_2 + glycerol_e)
- kv16r_1VARIABLE = {0.444296 if time < 4800; otherwise 0.444296 * (time / 4800)^3}
- glycerol_measured = glycerol_i * cellvol / cellvol_init
- Hog1PP_measured = Hog1PP * cellvol / cellvol_init
- Gpd1_measured = Gpd1 * cellvol / cellvol_init
- gpd1mRNA_measured = gpd1mRNA * cellvol / cellvol_init
- glucose_measured = glucose_i * cellvol / cellvol_init
- pyruvate_measured = pyruvate * cellvol / cellvol_init
- trehalose_measured = trehalose * cellvol / cellvol_init
- F16DP_measured = F16DP * cellvol / cellvol_init
- trioseP_measured = trioseP * cellvol / cellvol_init
- stl1mRNA_measured = stl1mRNA * cellvol / cellvol_init
- input = {0 if time < t_stress; otherwise {(time - t_stress) / 5 if time < t_stress + 5; otherwise 1}}
- Vm = cellvol + 0.00024
- relVM = Vm / 0.00048
- CellSurface = (36 * pi)^(1 / 3) * Vm^(2 / 3)
- v13aspeed = Fps1r * kv13a_1 * CellSurface * (glycerol_i - glycerol_e)
- v12speed = kv12_1 * CellSurface * (ethanol_i - kv12_2 * ethanol_e)
- v11speed = kv11_1 * CellSurface * (acetate_i - kv11_2 * acetate_e)
- v10speed = kv10_1 * CellSurface * (trehalose - kv10_2 * trehalose_e)
- Turgor = {(-2.9) * (1 - (0.00025 - (Vm - 0.00025)) / (0.00025 - 0.00025 * 0.9)) if Vm > 0.00025 * 0.9 + 0.00025; otherwise 0}
- OsmoE = 0.355586 + parameter_97 * input
- volchangespeed = vV_1 * CellSurface * (Turgor - vV_2 * vV_R * vV_T * (glycerol_e + OsmoE - (glycerol_i + cin)))

Functions
- function_4_v14_1(G6P, OsmoE, cellvol, kv14_1, kv14_2, kv14_3, kv14_4, kv14_5) = kv14_1 * cellvol^kv14_3 / (cellvol^kv14_3 + kv14_2) * (1 - OsmoE / (OsmoE + kv14_4)) * G6P / kv14_5 / (1 + G6P / kv14_5)
- function_4_v10Batch_1(cellnum, initcellnum, v10speed) = v10speed * cellnum / initcellnum - v10speed
- function_4_vVG6P_1(G6P, cellvol, volchangespeed) = G6P * volchangespeed / cellvol
- function_4_vVgluci_1(cellvol, glucose_i, volchangespeed) = glucose_i * volchangespeed / cellvol
- function_4_vVStl1_1(Stl1, cellvol, volchangespeed) = Stl1 * volchangespeed / cellvol
- function_4_v4_1(F26DP, G6P, kv4_1, kv4_2, kv4_3, kv4_4, kv4_5) = (kv4_2 * (1 - F26DP^kv4_5 / (F26DP + kv4_3)^kv4_5) + kv4_1 * F26DP^kv4_5 / (F26DP + kv4_3)^kv4_5) * (G6P / kv4_4)^2 / (1 + (G6P / kv4_4)^2)
- function_4_vVpyruvate_1(cellvol, pyruvate, volchangespeed) = pyruvate * volchangespeed / cellvol
- function_4_vVPfk2627a_1(Pfk2627a, cellvol, volchangespeed) = Pfk2627a * volchangespeed / cellvol
- function_4_vVstl1mRNA_1(cellvol, stl1mRNA, volchangespeed) = stl1mRNA * volchangespeed / cellvol
- function_4_v1Batch_1(cellnum, initcellnum, v1speed) = v1speed * cellnum / initcellnum - v1speed
- function_4_vVcin_1(cellvol, cin, volchangespeed) = cin * volchangespeed / cellvol
- function_4_vVos_1(CellSurface, OsmoE, Turgor, cin, glycerol_e, glycerol_i, vV_1, vV_2, vV_R, vV_T) = vV_1 * CellSurface * (Turgor - vV_2 * vV_R * vV_T * (glycerol_e + OsmoE - (glycerol_i + cin)))
- function_4_vVethanol_i_1(cellvol, ethanol_i, volchangespeed) = ethanol_i * volchangespeed / cellvol
- function_4_vVF16DP_1(F16DP, cellvol, volchangespeed) = F16DP * volchangespeed / cellvol
- function_4_vVtrioseP_1(cellvol, trioseP, volchangespeed) = trioseP * volchangespeed / cellvol
- function_4_vVPfk2627i_1(Pfk2627i, cellvol, volchangespeed) = Pfk2627i * volchangespeed / cellvol
- function_4_v13a_1(CellSurface, Fps1r, glycerol_e, glycerol_i, kDiff, kv13a_1) = kv13a_1 * CellSurface * Fps1r * (glycerol_i - kDiff * glycerol_e)
- function_4_v13b_1(Stl1, glycerol_e, kv13b_1, kv13b_2) = glycerol_e * kv13b_1 * Stl1 / (kv13b_2 + glycerol_e)
- function_4_v17f_1(AOG, Hog1PP, kv17f_1, kv17f_2, kv17f_3, kv17f_4, kv17f_6, kx1, kx2) = kv17f_1 * Hog1PP^kx1 / (Hog1PP^kx1 + kv17f_2) + kv17f_3 * AOG^kx2 / (AOG^kx2 + kv17f_4) + kv17f_6
- function_4_v18f_1(gpd1mRNA, kv18f_1) = kv18f_1 * gpd1mRNA
- function_4_v11_1(CellSurface, acetate_e, acetate_i, kv11_1, kv11_2) = kv11_1 * CellSurface * (acetate_i - kv11_2 * acetate_e)
- function_4_v20f_1(Hog1PP, kv20f_1, kv20f_2, kv20f_3, kv20f_x) = kv20f_1 * Hog1PP^kv20f_x / (Hog1PP^kv20f_x + kv20f_2) + kv20f_3
- function_4_v16f_1(Hog1, OsmoE, Vm, kv16f_1, kv16f_2, kv16f_3) = Hog1 * kv16f_1 * OsmoE * (kv16f_2 / Vm)^kv16f_3
- function_4_v21f_1(kv21f_1, stl1mRNA) = kv21f_1 * stl1mRNA
- function_4_v23f_1(AOGi, Vm, kv23f_1, kv23f_2, kv23f_3) = AOGi * kv23f_1 * (kv23f_2 / Vm)^kv23f_3
- function_4_v3_1(G6P, kv3_1, kv3_2, kv3_3, kv3_4, trehalose) = (kv3_1 * G6P / kv3_2 - kv3_3 * trehalose / kv3_4) / (1 + G6P / kv3_2 + trehalose / kv3_4)
- function_4_v13aBatch_1(cellnum, initcellnum, v13aspeed) = v13aspeed * cellnum / initcellnum - v13aspeed
- function_4_v13bBatch_1(cellnum, initcellnum, v13bspeed) = v13bspeed * cellnum / initcellnum - v13bspeed
- function_4_v12_1(CellSurface, ethanol_e, ethanol_i, kv12_1, kv12_2) = kv12_1 * CellSurface * (ethanol_i - kv12_2 * ethanol_e)
- function_4_v5_1(F16DP, kv5_1, kv5_2, kv5_3, kv5_4, trioseP) = kv5_1 * F16DP / kv5_2 / (1 + F16DP / kv5_2) - kv5_3 * trioseP / kv5_4 / (1 + trioseP / kv5_4)
- function_4_vVtrehalose_1(cellvol, trehalose, volchangespeed) = trehalose * volchangespeed / cellvol
- function_4_vVGpd1_1(Gpd1, cellvol, volchangespeed) = Gpd1 * volchangespeed / cellvol
- function_4_vVgpd1mRNA_1(cellvol, gpd1mRNA, volchangespeed) = gpd1mRNA * volchangespeed / cellvol
- function_4_v10_1(CellSurface, kv10_1, kv10_2, trehalose, trehalose_e) = kv10_1 * CellSurface * (trehalose - kv10_2 * trehalose_e)
- function_4_v12Batch_1(cellnum, initcellnum, v12speed) = v12speed * cellnum / initcellnum - v12speed
- function_4_v11Batch_1(cellnum, initcellnum, v11speed) = v11speed * cellnum / initcellnum - v11speed
- function_4_vVHog1_1(Hog1, cellvol, volchangespeed) = Hog1 * volchangespeed / cellvol
- function_4_vVacetate_i_1(acetate_i, cellvol, volchangespeed) = acetate_i * volchangespeed / cellvol
- Henri_Michaelis_Menten__irreversible__1(glucose_e, kv1_1, kv1_2) = kv1_1 * glucose_e / (kv1_2 + glucose_e)
- function_4_v6_1_1(Gpd1, kv6_1, kv6_2, kv6_3, trioseP) = trioseP^kv6_3 * kv6_1 * Gpd1 / (kv6_2 + trioseP^kv6_3)
- function_4_v6b_1_1(kv6b_4, kv6b_5, kv6b_x, trioseP) = kv6b_x * kv6b_4 * trioseP^2 / kv6b_5 / (1 + trioseP^2 / kv6b_5)
- function_4_vVStl1_1_1(cellvol, glycerol_i, volchangespeed) = glycerol_i * volchangespeed / cellvol
- function_4_vVtrioseP_1_1(Hog1PP, cellvol, volchangespeed) = Hog1PP * volchangespeed / cellvol
- function_4_v19f_1(Hog1PP, Pfk2627i, kv19f_1) = kv19f_1 * Hog1PP * Pfk2627i
- function_4_v15f_1(G6P, Pfk2627a, kv15f_1, kv15f_2) = G6P * kv15f_1 * Pfk2627a / (kv15f_2 + G6P)
- Henri_Michaelis_Menten__irreversible__2(F26DP, kv15r_1, kv15r_2) = kv15r_1 * F26DP / (kv15r_2 + F26DP)
- Henri_Michaelis_Menten__irreversible__3(glucose_i, kv2_1, kv2_2) = kv2_1 * glucose_i / (kv2_2 + glucose_i)
- Henri_Michaelis_Menten__irreversible__4(kv7_1, kv7_2, trioseP) = kv7_1 * trioseP / (kv7_2 + trioseP)
- Henri_Michaelis_Menten__irreversible__5(kv8_1, kv8_2, pyruvate) = kv8_1 * pyruvate / (kv8_2 + pyruvate)
- Henri_Michaelis_Menten__irreversible__6(kv9_1, kv9_2, pyruvate) = kv9_1 * pyruvate / (kv9_2 + pyruvate)
- Function_for_v22() = 0

Parameters
cellvol_init = 0.00024; kv19f_1 = 0.299127; kv19r_1 = 0.0605655; kv17f_1 = 0.000411446; kv17f_3 = 0.421394; kv17f_6 = 7.85767e-09; parameter_97 = 0.8; vV_1 = 3.56294e-05; vV_2 = 0.00116532; vV_R = 8.314; vV_T = 298.5; t_stress = 3600
kv1_1 = 5.05249e-06; kv1_2 = 0.899814; initcellnum = 6.95472e+06; kv2_1 = 0.00303855; kv2_2 = 0.40864; kv3_1 = 6.17387e-06; kv3_2 = 0.81114; kv3_3 = 0.000737808; kv3_4 = 0.166996; kv4_1 = 0.0628885; kv4_2 = 0.00230714; kv4_3 = 0.00171631
kv4_4 = 2.67143; kv4_5 = 0.583865; kv5_1 = 0.00383315; kv5_2 = 1.74463; kv5_3 = 0.00656128; kv5_4 = 1.13994; kv6_1 = 0.0118992; kv6_2 = 0.230864; kv6_3 = 1.76504; kv6b_1 = 0.859104; kv6b_2 = 0.0307535; kv6b_3 = 1.20045
kv6b_4 = 4.61918e-05; kv6b_5 = 0.292627; kv7_1 = 0.00983997; kv7_2 = 0.317879; kv8_1 = 0.0135676; kv8_2 = 1.50827; kv9_1 = 0.214937; kv9_2 = 0.923665; kv16f_1 = 0.156118; kv16f_2 = 0.000452424; kv16f_3 = 14.9448; kv16r_1 = 0.588072
kv15f_1 = 4.99507e-05; kv15f_2 = 6.95877; kv15r_1 = 1.84829e-07; kv15r_2 = 3.3187e-05; kv17f_2 = 0.547886; kv17f_4 = 6.86959e-10; kv17f_5 = 18.9989; kv17r_1 = 0.00151498; kv18f_1 = 0.00646553; kv18r_1 = 0.000132549; kv20f_1 = 9.81887e-05; kv20f_2 = 0.0167845
kv20f_3 = 4.05843e-06; kv20f_x = 1.55858; kv20r_1 = 0.000705933; kv21f_1 = 0.00121673; kv21r_1 = 0.000214247; kv23f_1 = 8.80535e-06; kv23f_2 = 0.00051235; kv23f_3 = 6.95727; kv23r_1 = 0.000209875; kv22_1 = 8.0075; kv22_2 = 0.0215179; kv22_3 = 0.0554729
kv14_1 = 0.808051; kv14_2 = 6.05922e-06; kv14_3 = 2.05157; kv14_4 = 0.420621; kv14_5 = 1.23049; kv10_1 = 1.83291e-07; kv10_2 = 4.26512; kv11_1 = 3.2863e-06; kv11_2 = 1.17279; kv12_1 = 1.00927e-05; kv12_2 = 0.148586; kv13a_1 = 6.28899e-06
kv13b_1 = 1.27001e-07; kv13b_2 = 3.69196e-07; kx1 = 1.97771; kx2 = 5.37171; kv22_4_Hog1A = 1.25187; v = 1; kv22_Hog1D_t = 5536; kv22_Hog1D_fT = 0.0256901; kv22_Hog1D_d = 0.000294357; v15f_v = 1; v15r_v = 1; v19r_v = 1
quantity = 0; kv6b_x = 28.5

This is PetelenzKuehn_osmoadaptation_fps1D1 (BioModels BIOMD0000000607).

Organism: Saccharomyces cerevisiae
Publication: PMID 23762021
Annotated as: GO:0071470, GO:0061621, GO:0006973, GO:0006970